SNF11 (SGD:S000002480)
Organism: Saccharomyces cerevisiae S288C
Type: Gene Ontology causal activity model

Annotated activities:
- SNF11 acts in positive regulation of transcription by RNA polymerase II [PMID 17573544]
Other statements:
- SNF11 (located in cytosol) [PMID 22932476]
- SNF11 (located in nucleus) [PMID 22932476]
- SNF11 (part of SWI/SNF complex) [PMID 7623818]